Reaction: diphosphate + 3-amino-5-hydroxybenzoyl-[polyketide synthase] + AMP = a holo acp domain within a [polyketide synthase] + ATP + 3-amino-5-hydroxybenzoate
Mass and charge balanced.
Compounds:
- diphosphate (MNXM11; chebi:33019), HO7P2, charge -3, SMILES [H]OP(=O)([O-])OP(=O)([O-])[O-]
- 3-amino-5-hydroxybenzoyl-[polyketide synthase] (MNXM1562696; metacycM:Amino-Hydroxybenzoyl-PKS), C21H30N4O10PS*2, charge -1, SMILES [*]N[C@@H](COP(=O)([O-])OCC(C)(C)[C@@H](O)C(=O)NCCC(=O)NCCSC(=O)C1=CC(N)=CC(O)=C1)C([*])=O
- AMP (MNXM728294; chebi:456215), C10H12N5O7P, charge -2, SMILES NC1=NC=NC2=C1N=CN2[C@@H]1O[C@H](COP(=O)([O-])[O-])[C@@H](O)[C@H]1O
- a holo acp domain within a [polyketide synthase] (MNXM3339; metacycM:Polyketide-ACP-Proteins), C14H25N3O8PS*2, charge -1, SMILES [*]N[C@@H](COP(=O)([O-])OCC(C)(C)[C@@H](O)C(=O)NCCC(=O)NCCS)C([*])=O
- ATP (MNXM3; chebi:30616), C10H12N5O13P3, charge -4, SMILES NC1=NC=NC2=C1N=CN2[C@@H]1O[C@H](COP(=O)([O-])OP(=O)([O-])OP(=O)([O-])[O-])[C@@H](O)[C@H]1O
- 3-amino-5-hydroxybenzoate (MNXM6786; chebi:71959), C7H6NO3, charge -1, SMILES NC1=CC(O)=CC(C(=O)[O-])=C1

The same reaction in each source database:
- MetaCyc: 3-amino-5-hydroxybenzoate + ATP + a holo acp domain within a [polyketide synthase] => 3-amino-5-hydroxybenzoyl-[polyketide synthase] + AMP + diphosphate

Names: 3-amino-5-hydroxybenzoate--[acyl-carrier protein] ligase
EC numbers: 6.2.1.74 (3-amino-5-hydroxybenzoate--[acyl-carrier protein] ligase)
Source identifiers: MetaCyc RXN-22931
MetaNetX MNXR199657
